carboxymethylenebutenolidase
EC 3.1.1.45
Class: Hydrolases > Acting on ester bonds > Carboxylic-ester hydrolases
Systematic name: 4-carboxymethylenebut-2-en-4-olide lactonohydrolase
Also called: maleylacetate enol-lactonase; dienelactone hydrolase; carboxymethylene butenolide hydrolase

Reaction:
4-carboxymethylenebut-2-en-4-olide + H2O = 4-oxohex-2-enedioate

Reactions in KEGG:
Protoanemonin + H2O <=> cis-Acetylacrylate (R05510)
cis-2-Chloro-4-carboxymethylenebut-2-en-1,4-olide + H2O <=> 2-Chloromaleylacetate (R05511)
2,5-Dichloro-carboxymethylenebut-2-en-4-olide + H2O <=> 2,5-Dichloro-4-oxohex-2-enedioate (R06835)
trans-4-Carboxymethylenebut-2-en-4-olide + H2O <=> 2-Maleylacetate (R06838)
5-Fluoromuconolactone + H2O <=> 2-Maleylacetate + Hydrofluoric acid (R08120)
4-Fluoromuconolactone + H2O <=> 2-Maleylacetate + Hydrofluoric acid (R08121)
2,3,5-Trichlorodienelactone + H2O <=> 2,3,5-Trichloromaleylacetate (R09136)
3-Chloro-2-methyldienelactone + H2O <=> 3-Chloro-2-methylmaleylacetate (R09220)
2-Chloro-5-methyl-cis-dienelactone + H2O <=> 2-Chloro-5-methylmaleylacetate (R09222)
cis-4-Carboxymethylenebut-2-en-4-olide + H2O <=> 2-Maleylacetate (R03893)

Substrates:
4-carboxymethylenebut-2-en-4-olide; H2O

Products:
4-oxohex-2-enedioate

Pathways:
Chlorocyclohexane and chlorobenzene degradation (map00361)
Fluorobenzoate degradation (map00364)
Toluene degradation (map00623)
Metabolic pathways (map01100)
Microbial metabolism in diverse environments (map01120)

Orthologs:
carboxymethylenebutenolidase (clcD, K01061): human CMBL; budding yeast YDL086W; Arabidopsis AT2G32520; E. coli ysgA

History:
EC 3.1.1.45 created 1983

References:
Schmidt E and Knackmuss HJ. Chemical structure and biodegradability of halogenated aromatic compounds. Conversion of chlorinated muconic acids into maleoylacetic acid. Biochem J 192:339-47 (1980) PMID:7305906
